Organism: Streptoalloteichus tenebrarius (strain ATCC 17920 / DSM 40477 / JCM 4838 / CBS 697.72 / NBRC 16177 / NCIMB 11028 / NRRL B-12390 / A12253. 1 / ISP 5477) (Streptomyces tenebrarius)

Sub-pathway: 2-deoxystreptamine from D-glucose 6-phosphate
Step 1 of 4: 2-deoxy-scyllo-inosose synthase, gene tbmA, UniProt Q2MF16, EC 4.2.3.124
  D-glucose 6-phosphate = 2-deoxy-L-scyllo-inosose + phosphate [RHEA:33071]
  Cofactors: NAD(+), Co(2+)
Step 2 of 4: L-glutamine:2-deoxy-scyllo-inosose aminotransferase, gene tbmB, UniProt Q2MF17, EC 2.6.1.100, 2.6.1.101
  2-deoxy-L-scyllo-inosose + L-glutamine = 2-deoxy-scyllo-inosamine + 2-oxoglutaramate [RHEA:34147]
  3-amino-2,3-dideoxy-scyllo-inosose + L-glutamine = 2-deoxystreptamine + 2-oxoglutaramate [RHEA:34151]
  Cofactors: pyridoxal 5'-phosphate
Step 3 of 4: 2-deoxy-scyllo-inosamine dehydrogenase, gene tobE, UniProt Q2MF22, EC 1.1.1.329
  2-deoxy-scyllo-inosamine + NADP(+) = 3-amino-2,3-dideoxy-scyllo-inosose + NADPH + H(+) [RHEA:33879]
  2-deoxy-scyllo-inosamine + NAD(+) = 3-amino-2,3-dideoxy-scyllo-inosose + NADH + H(+) [RHEA:33883]
  Cofactors: Zn(2+)
  Function: Catalyzes the oxidation of 2-deoxy-scyllo-inosamine (DOIA) with NAD(+) or NADP(+), forming 3-amino-2,3-dideoxy-scyllo-inosose (amino-DOI).
Step 4 of 4: Putative L-glutamine:3-amino-2,3-dideoxy-scyllo-inosose aminotransferase, gene tobS2, UniProt Q2MF12, EC 2.6.1.101
  3-amino-2,3-dideoxy-scyllo-inosose + L-glutamine = 2-deoxystreptamine + 2-oxoglutaramate [RHEA:34151]
  Cofactors: pyridoxal 5'-phosphate
  Function: Catalyzes the transamination of 3-amino-2,3-dideoxy-scyllo-inosose (amino-DOI) into 2-deoxystreptamine (DOS).

Pathway: 2-deoxystreptamine biosynthesis (metabolic intermediate biosynthesis) in Streptoalloteichus tenebrarius (strain ATCC 17920 / DSM 40477 / JCM 4838 / CBS 697.72 / NBRC 16177 / NCIMB 11028 / NRRL B-12390 / A12253. 1 / ISP 5477) (Streptomyces tenebrarius).
